JMJD1C (jumonji domain containing 1C)
Homo sapiens, CollecTRI2

Regulator class: transcription cofactor
Content: signed links from curated resources and from text mining of abstracts (ExTRI2); counts in brackets are statements of an increase or a decrease

Activated targets (10):
- LDHA (lactate dehydrogenase A): ExTRI2; PMID 36934091
- POU5F1 (POU class 5 homeobox 1): ExTRI2 (2 up, 0 down); PMID 25582194, 27649575
- TIMP1 (TIMP metallopeptidase inhibitor 1): ExTRI2 (2 up, 0 down); PMID 32122211
- YAP1 (Yes1 associated transcriptional regulator): ExTRI2; PMID 28123852
- HK2 (hexokinase 2): ExTRI2; PMID 36934091
- PPARG (peroxisome proliferator activated receptor gamma): ExTRI2; PMID 28501567
- MYOD1 (myogenic differentiation 1): ExTRI2 (2 up, 0 down); PMID 28351977
- PGK1 (phosphoglycerate kinase 1): ExTRI2; PMID 36934091
- ATF2 (activating transcription factor 2): ExTRI2; PMID 29888107
- NFE2 (nuclear factor, erythroid 2): ExTRI2; PMID 29724716

Repressed targets (5):
- CAMKK2 (calcium/calmodulin dependent protein kinase kinase 2): ExTRI2; PMID 32625104
- TFAM (transcription factor A, mitochondrial): ExTRI2; PMID 27064872
- NRF1 (nuclear respiratory factor 1): ExTRI2; PMID 27064872
- PPARGC1A (PPARG coactivator 1 alpha): ExTRI2; PMID 27064872
- TNF (tumor necrosis factor): ExTRI2; PMID 34475205

Targets with no sign in the literature, given a positive sign by the database's default rules (10):
- ADIPOQ (adiponectin, C1Q and collagen domain containing): ExTRI2; PMID 29804699
- BRCA1 (BRCA1 DNA repair associated): ExTRI2; PMID 24240613
- CYP17A1 (cytochrome P450 family 17 subfamily A member 1): ExTRI2; PMID 20530532
- FADS2 (fatty acid desaturase 2): ExTRI2; PMID 35468015
- NANOG (Nanog homeobox): ExTRI2; PMID 25582194
- PRKAA2 (protein kinase AMP-activated catalytic subunit alpha 2): ExTRI2; PMID 32625104
- SCD (stearoyl-CoA desaturase): ExTRI2; PMID 35468015
- SHBG (sex hormone binding globulin): ExTRI2; PMID 29264510
- STK11 (serine/threonine kinase 11): ExTRI2; PMID 32625104
- UIMC1 (ubiquitin interaction motif containing 1): ExTRI2; PMID 24240613
